Valine, leucine and isoleucine metabolism in Saccharomyces cerevisiae S288C
Subsystem of yeast-GEM, a genome-scale metabolic model of Saccharomyces cerevisiae S288C, version 9.1.1. It holds 23 reactions and 12 genes.

1. 2-aceto-2-hydroxybutanoate synthase (r_0016), EC 2.2.1.6
   2-oxobutanoate + H+ + pyruvate → (S)-2-acetyl-2-hydroxybutanoate + CO2  (mitochondrion)
   Genes: (ILV6 [YCL009C] and ILV2 [YMR108W]) or ILV2 [YMR108W]
   Evidence: PMID 8972574

2. ketol-acid reductoisomerase (2-aceto-2-hydroxybutanoate) (r_0669), EC 1.1.1.86
   (S)-2-acetyl-2-hydroxybutanoate + H+ + NADPH → (2R,3R)-2,3-dihydroxy-3-methylpentanoate + NADP(+)  (mitochondrion)
   Genes: ILV5 [YLR355C]
   Evidence: PMID 3027658

3. dihydroxy-acid dehydratase (2,3-dihydroxy-3-methylpentanoate) (r_0353), EC 4.2.1.9
   (2R,3R)-2,3-dihydroxy-3-methylpentanoate → (S)-3-methyl-2-oxopentanoate + H2O  (mitochondrion)
   Genes: ILV3 [YJR016C]
   Evidence: PMID 14576278

4. isoleucine transaminase (r_0664), EC 2.6.1.42
   2-oxoglutarate + L-isoleucine ⇌ (S)-3-methyl-2-oxopentanoate + L-glutamate  (mitochondrion)
   Genes: BAT1 [YHR208W]
   Evidence: PMID 8798704

5. leucine transaminase (r_0700), EC 2.6.1.42
   2-oxoglutarate + L-leucine ⇌ 4-methyl-2-oxopentanoate + L-glutamate  (mitochondrion)
   Genes: BAT1 [YHR208W]
   Evidence: PMID 8798704

6. valine transaminase, mitochondiral (r_1088), EC 2.6.1.42
   2-oxoglutarate + L-valine ⇌ 3-methyl-2-oxobutanoate + L-glutamate  (mitochondrion)
   Genes: BAT1 [YHR208W]
   Evidence: PMID 9748245

7. 2-isopropylmalate synthase (r_0025), EC 2.3.3.13
   3-methyl-2-oxobutanoate + acetyl-CoA + H2O → 2-isopropylmalate + CoA + H+  (mitochondrion)
   Genes: LEU4 [YNL104C]
   Evidence: PMID 6090272

8. 2-oxo-4-methyl-3-carboxypentanoate decarboxylation (r_0030), EC 2.6.1.42
   (2S)-2-isopropyl-3-oxosuccinate + H+ → 4-methyl-2-oxopentanoate + CO2  (mitochondrion)

9. 3-isopropylmalate dehydratase (r_0060), EC 4.2.1.33
   (2R,3S)-3-isopropylmalate ⇌ 2-isopropylmaleic acid + H2O  (cytoplasm)
   Genes: LEU1 [YGL009C]
   Evidence: PMID 3071717

10. 2-isopropylmalate hydratase (r_0023), EC 4.2.1.33
   2-isopropylmaleic acid + H2O ⇌ 2-isopropylmalate  (cytoplasm)
   Genes: LEU1 [YGL009C]
   Evidence: PMID 3071717

11. 3-isopropylmalate dehydrogenase (r_0061), EC 1.1.1.85
   (2R,3S)-3-isopropylmalate + NAD → (2S)-2-isopropyl-3-oxosuccinate + H+ + NADH  (cytoplasm)
   Genes: LEU2 [YCL018W]
   Evidence: PMID 6297759

12. 2-oxo-4-methyl-3-carboxypentanoate decarboxylation (r_0029), EC 2.6.1.42
   (2S)-2-isopropyl-3-oxosuccinate + H+ → 4-methyl-2-oxopentanoate + CO2  (cytoplasm)

13. leucine transaminase (r_0699), EC 2.6.1.42
   2-oxoglutarate + L-leucine ⇌ 4-methyl-2-oxopentanoate + L-glutamate  (cytoplasm)
   Genes: BAT2 [YJR148W]
   Evidence: PMID 9748245

14. isoleucine transaminase (r_0663), EC 2.6.1.42
   2-oxoglutarate + L-isoleucine ⇌ (S)-3-methyl-2-oxopentanoate + L-glutamate  (cytoplasm)
   Genes: BAT2 [YJR148W]
   Evidence: PMID 8798704

15. valine transaminase (r_1087), EC 2.6.1.42
   2-oxoglutarate + L-valine ⇌ 3-methyl-2-oxobutanoate + L-glutamate  (cytoplasm)
   Genes: BAT2 [YJR148W]
   Evidence: PMID 9748245

16. 2-isopropylmalate synthase (r_0024), EC 2.3.3.13
   3-methyl-2-oxobutanoate + acetyl-CoA + H2O → 2-isopropylmalate + CoA + H+  (cytoplasm)
   Genes: LEU4 [YNL104C] or LEU9 [YOR108W]
   Evidence: PMID 6090272

17. acetolactate synthase (r_0097), EC 2.2.1.6
   H+ + 2 pyruvate → 2-acetyllactic acid + CO2  (mitochondrion)
   Genes: (ILV6 [YCL009C] and ILV2 [YMR108W]) or ILV2 [YMR108W]
   Evidence: PMID 8972574

18. acetohydroxy acid isomeroreductase (r_0096), EC 1.1.1.86
   2-acetyllactic acid + H+ + NADPH → (R)-2,3-dihydroxy-3-methylbutanoate + NADP(+)  (mitochondrion)
   Genes: ILV5 [YLR355C]
   Evidence: PMID 8972574

19. dihydroxy-acid dehydratase (2,3-dihydroxy-3-methylbutanoate) (r_0352), EC 4.2.1.9
   (R)-2,3-dihydroxy-3-methylbutanoate → 3-methyl-2-oxobutanoate + H2O  (mitochondrion)
   Genes: ILV3 [YJR016C]
   Evidence: PMID 14576278

20. 3-Hydroxy-2-methylpropanoyl-CoA hydrolase (r_4223), EC 3.1.2.4
   H2O + 3-hydroxy-2-methylpropanoyl-CoA → CoA + H+ + 3-hydroxy-2-methylpropanoate  (mitochondrion)
   Genes: EHD3 [YDR036C]
   Note: added after new annotation (PR #142) | rxnDirection curated (PR #227)

21. (S)-Methylmalonate semialdehyde:NAD+ oxidoreductase (r_4298), EC 1.2.1.3
   H2O + NAD + (S)-Methylmalonate semialdehyde ⇌ 2 H+ + NADH + Methylmalonate  (cytoplasm)
   Genes: HFD1 [YMR110C]
   Note: added after new annotation (PR #142)

22. (2R,3S)-3-methylmalate:NAD+ oxidoreductase (r_4581), EC 1.1.1.-, 1.1.1.85
   NAD + (2R,3S)-3-methylmalate → 2-oxobutanoate + CO2 + NADH  (cytoplasm)
   Note: metabolites observed in metabolomics data (PR #156)

23. (S)-3-hydroxyisobutyryl-CoA hydrolase (r_4762), EC 3.1.2.4
   H2O + 3-hydroxyisobutyryl-CoA ⇌ CoA + H+ + 3-hydroxyisobutyrate  (mitochondrion)
   Genes: EHD3 [YDR036C]
   Note: New rxns from databases curation (PR #304)